Reaction: NADH (MNXM10) + 3-oxo-(11Z)-eicosenoyl-CoA (MNXM163188) + H(+) (MNXM1) = 3(S)-hydroxy-11-cis-eicosenoyl-CoA (MNXM163172) + NAD(+) (MNXM8)
Mass and charge balanced.
Compounds:
- NADH (MNXM10; chebi:57945), C21H27N7O14P2, charge -2, SMILES NC(=O)C1=CN([C@@H]2O[C@H](COP(=O)([O-])OP(=O)([O-])OC[C@H]3O[C@@H](N4C=NC5=C4N=CN=C5N)[C@H](O)[C@@H]3O)[C@@H](O)[C@H]2O)C=CC1
- 3-oxo-(11Z)-eicosenoyl-CoA (MNXM163188; chebi:74011), C41H66N7O18P3S, charge -4, SMILES CCCCCCCC/C=C\CCCCCCCC(=O)CC(=O)SCCNC(=O)CCNC(=O)[C@H](O)C(C)(C)COP(=O)([O-])OP(=O)([O-])OC[C@H]1O[C@@H](N2C=NC3=C2N=CN=C3N)[C@H](O)[C@@H]1OP(=O)([O-])[O-]
- H(+) (MNXM1; mnx:PROTON), H, charge 1, SMILES [H+]
- 3(S)-hydroxy-11-cis-eicosenoyl-CoA (MNXM163172; biggM:CE5148), C41H68N7O18P3S, charge -4, SMILES CCCCCCCC/C=C\CCCCCCCC(O)CC(=O)SCCNC(=O)CCNC(=O)C(O)C(C)(C)COP(=O)([O-])OP(=O)([O-])OCC1O[C@H](N2C=NC3=C2N=CN=C3N)C(O)C1OP(=O)([O-])[O-]
- NAD(+) (MNXM8; chebi:57540), C21H26N7O14P2, charge -1, SMILES NC(=O)C1=CC=C[N+]([C@@H]2O[C@H](COP(=O)([O-])OP(=O)([O-])OC[C@H]3O[C@@H](N4C=NC5=C4N=CN=C5N)[C@H](O)[C@@H]3O)[C@@H](O)[C@H]2O)=C1

The same reaction in each source database:
- BiGG: H+ + Nicotinamide adenine dinucleotide - reduced + 3-oxo-11-cis-eicosenoyl-CoA = Nicotinamide adenine dinucleotide + 3(S)-hydroxy-11-cis-eicosenoyl-CoA

Names: 3-Hydroxyacyl Coenzyme A Dehydrogenase

Source identifiers: BiGG HMR_3224, BiGG HMR_3340
MetaNetX MNXR158656
